Regulon: PHO2 regulon
Organism: Saccharomyces cerevisiae S288c
Source: YEASTRACT+ (part 2 of 2)
Targets: 2513 genes: 141 with DNA binding evidence, 2438 with expression evidence, 66 with both
Sign: positive means that the factor raises the gene's expression
Systematic name: YDL106C
Product: Pho2p

TUB3, SEC65, TUB1, CMP2, LFT1, CVM2, TAF11, SPT5, ERG6, TAF4, HXT2, CLU1, SOK2, MRPL3, HOF1, UBX4, NAM7, ADH3, VBA1, YTA12, NPL6, ATP25, ILV2, MYO5, ADE17,
EPO1, STO1, GID8, RPL13B, LDO45, NUP53, ATG16, MME1, HSC82, GCV2, TOM40, GUA1, ERG8, RRP5, PEP5, RNA1, BCH1, YHM2, FAA4, YMR265C, PPA2, BUL1, FCP1, PRM15, HSH155,
DYN3, ADE4, PSE1, NIP1, ELP6, ADH6, FET4, RPL18B, TRF5, RFC3, SEC21, PIK1, CRS1, VPS75, POP1, ADE12, VID27, RIO2, FMP41, RIA1, CBK1, SRV2, KRE33, TOM70, NST1,
MKT1, LAT1, GCD10, ARP5, SFB2, LAP2, IDH1, BCL1, SAM50, URK1, MVD1, ENB1, PPM2, ARG8, TRM13, HRP1, SDD3, WRS1, YOL057W, GSH2, TSR4, AUS1, PET127, DBP5, RAT1,
CKA2, PTC5, ECM3, RKI1, LEU9, RPO31, RPT5, ADE2, IDH2, ARP8, RPB2, SEY1, GLN4, HEM15, SER1, RET1, MGM1, RUD3, RFC1, MCT1, MKK1, ABP140, MET7, CLP1, RPT4,
GCD1, DSE3, FSF1, PLP2, RAX1, YOR302W, CPA1, FAA1, MYO2, ALA1, MSC6, PRT1, MRS6, GDH1, AMF1, MDL2, KEL3, FUM1, FAS2, RKM1, AFT2, ETL1, RTT10, COX10, CDC60,
TGS1, UME1, RPL5, BEM3, FMP30, ELP4, GLR1, ELP3, TIM50, ISM1, TRM44, SUV3, ERG10, MET12, RAD1, RQC2, PDH1, AIM45, SUT2, MRX21, CMR3, TIF6, YME1, APL4, SRO7,
GLN1, TIF5, ARO7, SRP54, LEC1, RPC40, MRI1, CLB2, ANT1, SPN1, YPR148C, SGV1, MMS1, BSP1, VPS4, AQY1, GEM1, LTE1, BUD14, ADE1, KIN3, YAR066W, SRO77, PKC1, MAP2,
ILS1, PRS4, UBP13, PIN4, PSY4, URA7, HEK2, NCL1, PIM1, HIR1, IPP1, KAP104, YPK3, CHS2, SEC18, SPT7, AAC3, SRS2, ARP4, SCP160, NET1, LAS21, TIM54, NFT1, LYS20,
YMR242W-A

RNA-seq analysis - WT vs TF Deletion (indirect evidence; He 2017, PMID 28485712). Strain K699. Condition: 100 ml of cell culture grown to OD600nm (600 nm) of 1.5. Genes positively regulated (637):
FLO9, PHO3, PHO5, PBY1, FES1, SPP381, ICS2, AMN1, TOS1, EHT1, PGI1, MCM7, DUR12, PYC2, PRP5, ALG7, ARO4, PPS1, DPB3, PAF1, YBR287W, PCA1, PHO89, MAL33, APA1,
PDI1, ATG22, HIS4, AGP1, CIT2, SAT4, ADP1, PGK1, SRD1, PMP1, BUD5, ARE1, THR4, HCM1, PAT1, TUP1, ABP1, CDC50, GIT1, RDS1, PHO13, BRE4, HO, WHI4, UGA4,
ACK1, SEC31, RBS1, PCL9, GLT1, DHH1, RGT2, MSS2, PHO2, QRI7, USO1, KNH1, NPC2, MAF1, KCS1, GCV1, ATG31, ENA5, ENA2, ENA1, RSM10, TPI1, PST1, PPH3, RAD55,
VTC5, DNF2, YDR109C, MTQ2, PEX7, STB3, SEC7, AHA1, ADK1, AMD2, VHS1, HSP78, YDR262W, AKR1, HEL2, PHM6, PRO1, CFT1, RSC3, SUM1, TFB1, YFT2, HXT3, YPQ2, YPR1,
EFT2, SHE9, HPT1, URH1, ADE8, BNA7, APT2, PPN1, TOM1, STP1, YDR476C, DIG2, PHO8, CWC21, KRE2, RIB3, LCD1, SAM2, GIN4, GNP1, HLR1, YEL077C, RMD6, DLD3, CAN1,
GLY1, GDA1, UTR2, SPF1, SNU13, GTT3, MIT1, YEA6, MNN1, PMI40, GPA2, GAL83, MIG3, PHM8, SAH1, HIS1, FCY2, HMF1, FCY22, CEM1, GPP2, VHR2, VTC1, YER076C, SER3,
SSA4, FTR1, SPT2, CHD1, PAB1, ECM32, ISC10, YER186C, YRF1-2, MOB2, RPL22B, HAC1, FRS2, GAT1, VTC2, ATG18, ERJ5, IRC7, HXK2, ADE57, SDT1, CLG1, SKI8, MIG2, MCM6,
ARO2, PRP43, SRM1, AFT1, ALG2, PYC1, CWH41, TRP5, PDR1, PMA1, EFM5, CUL3, MSP1, ERG25, ADE6, PDC6, CLB1, MEP1, BTN2, ECL1, ERG1, TDH3, PMT6, YCH1, ADE3,
SER2, ZPR1, PHO81, YHB1, KEL2, PFK1, ENO1, TAF1, YRF1-3, YHL012W, OSH7, STP2, ERG11, DAP2, ERC1, INM1, HXT1, HXT5, SFB3, GEP4, UBA4, YHR112C, EPT1, SPL2, ARO9,
DSE2, KEL1, ENO2, ROF1, OYE2, GPI16, SCH9, YHR210C, FLO5, YHR214W, PHO12, CSS1, SLN1, VHS2, QDR1, RPI1, HIS5, MOB1, AVT7, SER33, GPP1, SYG1, MET30, CBR1, FAA3,
DSN1, DAL81, DAL7, YIR042C, YJL225C, ELO1, CDC6, CPS1, HSP150, INO1, SNA3, MRS3, URA2, PHO86, VTC4, TDH2, CAL4, YJR015W, TAH11, PTK2, CBF1, HOC1, JHD2, NMD5, MET5,
DAL5, MNN4, PTK1, SPE1, PIR1, GPM1, MYO3, PMU1, PGM1, AAT1, HOT13, TEF4, LHS1, BLI1, FBA1, NUP120, ELM1, PHD1, SPC42, IXR1, PAN3, TOF2, DAL80, GAP1, TRK2,
SIS2, MTD1, SIR1, YLL067C, YLL066C, YLL053C, AQY2, HSP104, SSA2, SFI1, PPR1, SMF3, PDC1, MLO50, NRS1, SPT8, ERG3, SHM2, SMC4, YLR108C, PDC5, TIS11, PUT1, ACS2, ASP3-1,
ASP3-2, ASP3-3, ASP3-4, DPH5, MDL1, PEX13, HMX1, TUB4, ECM22, BNA5, ERF2, YEF3, HAP1, NNT1, STT4, CDA1, CIS1, ADE13, VAC14, UTP21, VIP1, MAG2, IMD3, YRF1-5, ERO1,
ERG13, PHO84, GTR1, UFO1, CFF1, HMG1, FPR3, GAL80, AMD1, UBX2, ERG6, PLB1, HXT2, SEC59, MSN2, SUB1, FET3, ADH3, VBA1, ADE17, RPL15B, DLT1, SWP1, DDR48, RTP1,
HSC82, YMR187C, GCV2, ICY1, PFK2, DML1, PEP5, MLO1, YMR253C, GFD1, TRM732, TPS3, YMR262W, YMR265C, RSN1, ATR2, HSH155, TDA1, ADE4, ADH2, YMR320W, YRF1-6, EGT2, VNX1, SKP2,
CAF120, ATX1, SIP3, FOL1, GIS2, LAP3, CNM67, SQS1, POP1, ADE12, PPN2, YNL208W, YNL190W, KAR1, INN1, MEP2, DMA2, POL1, AVT4, TCB2, NIS1, APJ1, RNH201, SUN4, YDJ1,
ARK1, SIS1, PHO91, ARE2, SSK2, MVD1, FRE4, DSE4, YNR068C, BSC5, ENB1, HPF1, ARG8, BSC6, PFK27, ALR1, MSN1, NDJ1, ADH1, ATG19, MET22, GPD2, GAL11, YOL036W, OPI10,
TOS7, PLB3, IZH2, RRP6, STI1, MSA1, DIA2, TFC7, ADE2, EFT1, ISN1, NFI1, YRR1, DDP1, LCB4, MCA1, DED1, KIN4, DSE3, TPO4, MOD5, CPA1, SPS4, SFG1, PDR10,
KRE5, RPA190, TYE7, PYK2, YRF1-7, KAR9, PLC1, DIP5, HSP82, NEW1, FMP40, CUP9, SET6, AIM44, YPL150W, TBF1, RNY1, GDE1, SSE1, SYH1, RLM1, YPL088W, SEC16, GCR1, ALD6,
LEE1, VTC3, CTF19, GLN1, TIP41, ROX1, HOS1, TKL1, ASA1, YPR127W, CTF4, BSP1, SEC23, OPT2, ARR1, YPR202W, AI2, AI3, CDC19, YAL037W, SSA1, EFB1, VPS8, ADE1, PHO11,
MIX23, SEA4, AST1, PRS4, NTH2, FLR1, YPK3, RKM3, REG2, PFF1, ARG3, TAX4, PRY1, UTP18, ZAP1, LOG1, TDH1, RTT101, AIM22, KAR2, YAR009C, YCL019W, YCR024C-B, YDR034C-D, YBL005W-B,
YDR034C-C, YDR098C-B, YDR098C-A, YDR170W-A, YDR210C-C, YDR210W-A, YDR261C-C, YDR316W-B, YDR316W-A, YDR365W-B, YDR365W-A, LYS20, YER160C, YER138C, YER137C-A, YER159C-A, YFL002W-A, YGR161C-D, YGR027W-B, YGR038C-A, YGR038C-B, YAR010C, YGR027W-A, YGR161C-C, SNR11,
RDN58-2, YJR027W, YJR028W, YJR026W, YLR157C-B, YLR035C-A, YLR154C-G, YLR157C-A, YLR227W-B, YLR227W-A, YLR256W-A, YLR410W-A, YML045W, YML039W, YMR045C, CMC4, YNL284C-B, YNL054W-A, YOL103W-B, YOL103W-A, YOR032W-A, YOR142W-B, YOR142W-A, ITS1-1, YOR192C-A,
YOR343W-B, YOR343W-A, YPL257W-A, YPL257W-B, YPR158C-D, YPR137C-B, YPR137C-A, YPR158C-C, YPR158W-A, YBL005W-A, SNR5, SNR68, YBR012W-B, YCL020W, YDR210C-D, YDR210W-B, YDR261C-D, YDR261W-A, YDR261W-B, YFL002W-B, YGR161W-A, YGR161W-B, YHR214C-B, YHR214C-C, YHR214C-D,
YJR029W, YLR410W-B, YMR046C, YMR050C, YMR051C, YNL054W-B, YOR192C-B, YPR158W-B, SCR1, YBL100W-A, YBL100W-B, RDN58-1

RNA-seq analysis - WT vs TF Deletion (indirect evidence; He 2017, PMID 28485712). Strain K699. Condition: Grown in phosphate-free SC medium (Phosphate starvation) at 30°C with shaking. All transcriptional profiling experiments were done in the pho80∆ background. Transcription factor gene deletion. Genes positively regulated (637):
FLO9, PHO3, PHO5, PBY1, FES1, SPP381, ICS2, AMN1, TOS1, EHT1, PGI1, MCM7, DUR12, PYC2, PRP5, ALG7, ARO4, PPS1, DPB3, PAF1, YBR287W, PCA1, PHO89, MAL33, APA1,
PDI1, ATG22, HIS4, AGP1, CIT2, SAT4, ADP1, PGK1, SRD1, PMP1, BUD5, ARE1, THR4, HCM1, PAT1, TUP1, ABP1, CDC50, GIT1, RDS1, PHO13, BRE4, HO, WHI4, UGA4,
ACK1, SEC31, RBS1, PCL9, GLT1, DHH1, RGT2, MSS2, PHO2, QRI7, USO1, KNH1, NPC2, MAF1, KCS1, GCV1, ATG31, ENA5, ENA2, ENA1, RSM10, TPI1, PST1, PPH3, RAD55,
VTC5, DNF2, YDR109C, MTQ2, PEX7, STB3, SEC7, AHA1, ADK1, AMD2, VHS1, HSP78, YDR262W, AKR1, HEL2, PHM6, PRO1, CFT1, RSC3, SUM1, TFB1, YFT2, HXT3, YPQ2, YPR1,
EFT2, SHE9, HPT1, URH1, ADE8, BNA7, APT2, PPN1, TOM1, STP1, YDR476C, DIG2, PHO8, CWC21, KRE2, RIB3, LCD1, SAM2, GIN4, GNP1, HLR1, YEL077C, RMD6, DLD3, CAN1,
GLY1, GDA1, UTR2, SPF1, SNU13, GTT3, MIT1, YEA6, MNN1, PMI40, GPA2, GAL83, MIG3, PHM8, SAH1, HIS1, FCY2, HMF1, FCY22, CEM1, GPP2, VHR2, VTC1, YER076C, SER3,
SSA4, FTR1, SPT2, CHD1, PAB1, ECM32, ISC10, YER186C, YRF1-2, MOB2, RPL22B, HAC1, FRS2, GAT1, VTC2, ATG18, ERJ5, IRC7, HXK2, ADE57, SDT1, CLG1, SKI8, MIG2, MCM6,
ARO2, PRP43, SRM1, AFT1, ALG2, PYC1, CWH41, TRP5, PDR1, PMA1, EFM5, CUL3, MSP1, ERG25, ADE6, PDC6, CLB1, MEP1, BTN2, ECL1, ERG1, TDH3, PMT6, YCH1, ADE3,
SER2, ZPR1, PHO81, YHB1, KEL2, PFK1, ENO1, TAF1, YRF1-3, YHL012W, OSH7, STP2, ERG11, DAP2, ERC1, INM1, HXT1, HXT5, SFB3, GEP4, UBA4, YHR112C, EPT1, SPL2, ARO9,
DSE2, KEL1, ENO2, ROF1, OYE2, GPI16, SCH9, YHR210C, FLO5, YHR214W, PHO12, CSS1, SLN1, VHS2, QDR1, RPI1, HIS5, MOB1, AVT7, SER33, GPP1, SYG1, MET30, CBR1, FAA3,
DSN1, DAL81, DAL7, YIR042C, YJL225C, ELO1, CDC6, CPS1, HSP150, INO1, SNA3, MRS3, URA2, PHO86, VTC4, TDH2, CAL4, YJR015W, TAH11, PTK2, CBF1, HOC1, JHD2, NMD5, MET5,
DAL5, MNN4, PTK1, SPE1, PIR1, GPM1, MYO3, PMU1, PGM1, AAT1, HOT13, TEF4, LHS1, BLI1, FBA1, NUP120, ELM1, PHD1, SPC42, IXR1, PAN3, TOF2, DAL80, GAP1, TRK2,
SIS2, MTD1, SIR1, YLL067C, YLL066C, YLL053C, AQY2, HSP104, SSA2, SFI1, PPR1, SMF3, PDC1, MLO50, NRS1, SPT8, ERG3, SHM2, SMC4, YLR108C, PDC5, TIS11, PUT1, ACS2, ASP3-1,
ASP3-2, ASP3-3, ASP3-4, DPH5, MDL1, PEX13, HMX1, TUB4, ECM22, BNA5, ERF2, YEF3, HAP1, NNT1, STT4, CDA1, CIS1, ADE13, VAC14, UTP21, VIP1, MAG2, IMD3, YRF1-5, ERO1,
ERG13, PHO84, GTR1, UFO1, CFF1, HMG1, FPR3, GAL80, AMD1, UBX2, ERG6, PLB1, HXT2, SEC59, MSN2, SUB1, FET3, ADH3, VBA1, ADE17, RPL15B, DLT1, SWP1, DDR48, RTP1,
HSC82, YMR187C, GCV2, ICY1, PFK2, DML1, PEP5, MLO1, YMR253C, GFD1, TRM732, TPS3, YMR262W, YMR265C, RSN1, ATR2, HSH155, TDA1, ADE4, ADH2, YMR320W, YRF1-6, EGT2, VNX1, SKP2,
CAF120, ATX1, SIP3, FOL1, GIS2, LAP3, CNM67, SQS1, POP1, ADE12, PPN2, YNL208W, YNL190W, KAR1, INN1, MEP2, DMA2, POL1, AVT4, TCB2, NIS1, APJ1, RNH201, SUN4, YDJ1,
ARK1, SIS1, PHO91, ARE2, SSK2, MVD1, FRE4, DSE4, YNR068C, BSC5, ENB1, HPF1, ARG8, BSC6, PFK27, ALR1, MSN1, NDJ1, ADH1, ATG19, MET22, GPD2, GAL11, YOL036W, OPI10,
TOS7, PLB3, IZH2, RRP6, STI1, MSA1, DIA2, TFC7, ADE2, EFT1, ISN1, NFI1, YRR1, DDP1, LCB4, MCA1, DED1, KIN4, DSE3, TPO4, MOD5, CPA1, SPS4, SFG1, PDR10,
KRE5, RPA190, TYE7, PYK2, YRF1-7, KAR9, PLC1, DIP5, HSP82, NEW1, FMP40, CUP9, SET6, AIM44, YPL150W, TBF1, RNY1, GDE1, SSE1, SYH1, RLM1, YPL088W, SEC16, GCR1, ALD6,
LEE1, VTC3, CTF19, GLN1, TIP41, ROX1, HOS1, TKL1, ASA1, YPR127W, CTF4, BSP1, SEC23, OPT2, ARR1, YPR202W, AI2, AI3, CDC19, YAL037W, SSA1, EFB1, VPS8, ADE1, PHO11,
MIX23, SEA4, AST1, PRS4, NTH2, FLR1, YPK3, RKM3, REG2, PFF1, ARG3, TAX4, PRY1, UTP18, ZAP1, LOG1, TDH1, RTT101, AIM22, KAR2, YAR009C, YCL019W, YCR024C-B, YDR034C-D, YBL005W-B,
YDR034C-C, YDR098C-B, YDR098C-A, YDR170W-A, YDR210C-C, YDR210W-A, YDR261C-C, YDR316W-B, YDR316W-A, YDR365W-B, YDR365W-A, LYS20, YER160C, YER138C, YER137C-A, YER159C-A, YFL002W-A, YGR161C-D, YGR027W-B, YGR038C-A, YGR038C-B, YAR010C, YGR027W-A, YGR161C-C, SNR11,
RDN58-2, YJR027W, YJR028W, YJR026W, YLR157C-B, YLR035C-A, YLR154C-G, YLR157C-A, YLR227W-B, YLR227W-A, YLR256W-A, YLR410W-A, YML045W, YML039W, YMR045C, CMC4, YNL284C-B, YNL054W-A, YOL103W-B, YOL103W-A, YOR032W-A, YOR142W-B, YOR142W-A, ITS1-1, YOR192C-A,
YOR343W-B, YOR343W-A, YPL257W-A, YPL257W-B, YPR158C-D, YPR137C-B, YPR137C-A, YPR158C-C, YPR158W-A, YBL005W-A, SNR5, SNR68, YBR012W-B, YCL020W, YDR210C-D, YDR210W-B, YDR261C-D, YDR261W-A, YDR261W-B, YFL002W-B, YGR161W-A, YGR161W-B, YHR214C-B, YHR214C-C, YHR214C-D,
YJR029W, YLR410W-B, YMR046C, YMR050C, YMR051C, YNL054W-B, YOR192C-B, YPR158W-B, SCR1, YBL100W-A, YBL100W-B, RDN58-1

RNA-seq analysis - WT vs TF Deletion (indirect evidence; He 2017, PMID 28485712). Strain K699. Condition: 100 ml of cell culture grown to OD600nm (600 nm) of 1.5. Genes negatively regulated (659):
YBR090C, YBR096W, YSA1, TKL2, CBP6, MRPL36, TPS1, MRPS9, RTC2, ARA1, RPB5, YSY6, SSE2, YPC1, MBA1, RIM2, LDH1, ROT2, OM14, MRPS5, RIB5, MIC12, MRPL37, MRPL27, KTA1,
YCL042W, GLK1, MRPL32, RVS161, RBK1, PHO87, IMG1, IMG2, GYP7, HBT1, FMP45, RTN2, MRPL11, GGC1, RPL35A, RPL41A, INH1, RPN5, RPL35B, STF1, HNT1, YDL124W, HEM25, TMA17, NSE4,
BUG1, SRP14, YET3, COX9, RPS29B, FAD1, GPD1, NTH1, MIX14, PST2, BAP3, DET1, FMP16, IPT1, TPS2, SED1, MRX14, MRPL1, HOM2, RSM24, SDH4, MSS116, COX20, MRPL7, TRS23,
MET32, YAP6, EXG2, MTH1, MHR1, ATP5, OMS1, DAD4, MRPL35, TIM11, MRPS28, HXT7, HXT6, MRP1, CNL1, SEM1, VPS74, BCS1, ARO10, COI1, MRP20, DYN2, CYM1, MRPL28, IZH1,
RSM28, ITR1, PLM2, EMI1, GRX2, SLF1, EMI2, QCR7, HSP31, RML2, CYC7, ANP1, RIP1, HEM14, SBH2, CHO1, MXR1, ERG28, ISD11, RSM18, PIC2, RPL34A, PET117, RGI1, MRX1,
RAD51, NSA2, GCG1, DMC1, FMP10, AGX1, CAF16, YFL015C, HSP12, LOC1, YPI1, YFR006W, CMK1, GSY1, IGD1, QCR6, MRX20, HXK1, VEL1, ADH4, ZRT1, MTO1, SAP4, COX13, STR3,
MRF1, RSM23, GPG1, RMD9, MPC1, MNP1, PKP2, ALG13, PNC1, LEU1, STF2, VMA7, DPC29, NQM1, VHT1, MRPL25, MRP13, PIL1, CTT1, SHY1, RPS23A, PHB1, TPO2, CCM1, MRPS35,
CBP4, ATF2, TIM13, QCR9, TRX2, RSM27, MRPL9, PET54, BNS1, PHB2, NAS6, LSC2, SOL4, COQ6, TNA1, BIO2, COS6, ECM29, RIM4, AIM17, RPS20, MRP4, QCR10, TIM10, SOD2,
DIA4, ARG4, RPS27B, YHR022C, MAS2, RRF1, DOG2, COX6, FYV4, VMA22, LRP1, RTC3, PAL2, GRE3, COX23, LSM12, RPL42B, RPC10, MRPL6, SPO12, GND1, EGD2, UTP9, BAT1, CRG1,
IMD2, COA1, GUT2, TPM2, OM45, FLX1, AYR1, QDR2, COX5B, XBP1, FMC1, RSM25, SPO22, HOP1, MAM33, RNR3, FIS1, YRB2, BCY1, YKE4, TIM44, STS1, INA22, GTT1, OPT1,
NCE101, SOP4, SWE1, MNN5, ATP12, QCR8, TPK1, FMP33, FBP26, TIM17, GLG2, RPS21B, YJL132W, NCA3, MDV1, YJL107C, PAM16, MEF2, CHS6, MRPL49, RNR2, TPH3, MAD3, CYR1, MET3,
BNA1, PET191, CYC1, CDC8, YAE1, MIR1, AIM24, RPL43B, SFC1, YJR096W, RSM26, VPS25, SOD1, IBA57, BAT2, URA1, YKT6, MIA40, MST1, ACP1, MRPL38, PIR3, RPS27A, RSM22, NNR2,
MCR1, SDH1, SDH3, MRPL31, CMC1, SRP21, OAC1, SBA1, YPF1, CWP2, CWP1, MBR1, YKL091C, CYT2, MDH1, YNK1, YET1, MSN4, MDM35, SFK1, UGP1, MFI2, ATP7, ARC19, MRT4,
CAP1, MRP17, MET14, MRPL13, YPT52, MIC60, DID2, RPS21A, KTR2, PAM17, GPT2, ECM4, MRPL20, SRL3, PTR2, MHT1, MMP1, SDH2, COX17, PAM18, YLR036C, COX12, AFB1, NFG1, PET309,
FYV7, MEF1, EMP46, SUL2, SPE4, GID11, YLR152C, MAS1, UPS2, YLR177W, TFS1, SAM1, NCW2, YKE2, COQ9, MSS51, QRI5, COA4, LIP2, SSP120, SYM1, CQD2, GSY2, RPS28B, DCS1,
YLR287C, RPS30A, GUF1, COQ11, ATP14, MET17, ATG39, MRPL15, CDC3, PEX30, RPL38, TMA10, RPS25B, FKS1, RPL26A, YLR345W, DIC1, ORM2, GRX8, ARC18, REH1, RPS29A, COX8, PUN1, RPN13,
CAR2, LSM3, MRPL4, RPS1A, ECM7, FPR4, SST2, YML131W, COX14, MSC1, NAB6, COQ5, TSL1, RPM2, ATP18, NTE1, HUG1, IMD4, CYB2, RCF1, YML6, PPZ1, MRPL39, GLO1, MIX17,
PLB2, ADI1, MRPL3, ARG7, ISF1, YTA12, YMR090W, SNZ1, ATP25, PGM2, NCW1, RPS16A, IMP1, AIM36, MRPS8, ALD3, PAI3, SIP18, MRPS17, SPG5, MRPL24, YMR196W, MRPL44, RPS10B, ZRC1,
COA6, GAD1, COX7, TIF11, PPA2, SCS7, MRPL33, GLC8, YMR315W, ADH6, SNO4, ATP11, MRPS18, RIM21, MRPL10, MET2, GOR1, RTC4, MRPL17, SUI1, ZWF1, NNR1, DUG3, MRPL19, YNL184C,
MRPL22, CBK1, YGP1, CUZ1, NAM9, YNL134C, TOM22, ESBP6, MRP35, TOM70, RPC19, NOP15, MIC27, PHO23, SWS2, TPM1, MSK1, TOM7, AQR1, COX5A, YIP3, PBI2, MRP7, CIT1, NRM1,
YNR014W, ATP23, MRPL50, MPP6, ABZ1, EGO4, ARC35, MRPS12, RSM19, MRX15, HOL1, ZPS1, FRE7, GRE2, CDC33, MDH2, SMF1, SKM1, ZEO1, COQ3, MHF1, ATG34, ATP19, SDH5, DDR2,
PSK2, PRE6, IFM1, RCL1, RPB11, HSP10, SFM1, CIN5, HMS1, TOM6, TMC1, CYT1, NRT1, RAS1, RTC5, GCY1, IDH2, MDM32, MRPL23, PET123, PNS1, DCS2, GAC1, RPS30B, TUF1,
TOA1, MRM1, GEP3, PTP2, AIM41, MGE1, SRL1, RBL2, RDL1, RPS10A, FAA1, YOR342C, PUT4, MSC6, CIR2, ALD4, YOR387C, SAM3, ATP15, CLN2, RPL36B, YPL245W, USV1, CBP3, POS5,
UIP4, MRPL40, COX10, OYE3, PEP4, RPL33A, COX11, MRP51, YPL113C, CAR1, MSD1, MSY1, SEC62, YDC1, ATP4, UBP16, GRX5, KTR6, ISM1, SUV3, MRPS16, LSP1, ULA1, ATP20, YOP1,
MSF1, OPY2, MRPL51, PRE2, RPS23B, TOM5, TAZ1, YPR148C, NCE102, GPH1, RHO1, MRP2, GDB1, QCR2, NTG1, UIP3, SRO77, SFT2, BNA4, MRP21, SSA3, PRX1, CMC2, TOD6, COR1,
MRPL16, YBL036C, PET9, LSM2, ECM15, COQ1, GRX7, SCO2, SCO1, TCM62, ZTA1, YBR053C, YRO2, MRX18, BAP2, YBR085C-A, ARG2, MRPL8, UBX6, SDH9, COQ21, YER053C-A, RUF5-2, LSO2, YHR050W-A,
DPA10, GIP2, MIP6, COA2, AAP1, COX26, WIP1, MEO1, RUF5-1

RNA-seq analysis - WT vs TF Deletion (indirect evidence; He 2017, PMID 28485712). Strain K699. Condition: Grown in phosphate-free SC medium (Phosphate starvation) at 30°C with shaking. All transcriptional profiling experiments were done in the pho80∆ background. Transcription factor gene deletion. Genes negatively regulated (659):
YBR090C, YBR096W, YSA1, TKL2, CBP6, MRPL36, TPS1, MRPS9, RTC2, ARA1, RPB5, YSY6, SSE2, YPC1, MBA1, RIM2, LDH1, ROT2, OM14, MRPS5, RIB5, MIC12, MRPL37, MRPL27, KTA1,
YCL042W, GLK1, MRPL32, RVS161, RBK1, PHO87, IMG1, IMG2, GYP7, HBT1, FMP45, RTN2, MRPL11, GGC1, RPL35A, RPL41A, INH1, RPN5, RPL35B, STF1, HNT1, YDL124W, HEM25, TMA17, NSE4,
BUG1, SRP14, YET3, COX9, RPS29B, FAD1, GPD1, NTH1, MIX14, PST2, BAP3, DET1, FMP16, IPT1, TPS2, SED1, MRX14, MRPL1, HOM2, RSM24, SDH4, MSS116, COX20, MRPL7, TRS23,
MET32, YAP6, EXG2, MTH1, MHR1, ATP5, OMS1, DAD4, MRPL35, TIM11, MRPS28, HXT7, HXT6, MRP1, CNL1, SEM1, VPS74, BCS1, ARO10, COI1, MRP20, DYN2, CYM1, MRPL28, IZH1,
RSM28, ITR1, PLM2, EMI1, GRX2, SLF1, EMI2, QCR7, HSP31, RML2, CYC7, ANP1, RIP1, HEM14, SBH2, CHO1, MXR1, ERG28, ISD11, RSM18, PIC2, RPL34A, PET117, RGI1, MRX1,
RAD51, NSA2, GCG1, DMC1, FMP10, AGX1, CAF16, YFL015C, HSP12, LOC1, YPI1, YFR006W, CMK1, GSY1, IGD1, QCR6, MRX20, HXK1, VEL1, ADH4, ZRT1, MTO1, SAP4, COX13, STR3,
MRF1, RSM23, GPG1, RMD9, MPC1, MNP1, PKP2, ALG13, PNC1, LEU1, STF2, VMA7, DPC29, NQM1, VHT1, MRPL25, MRP13, PIL1, CTT1, SHY1, RPS23A, PHB1, TPO2, CCM1, MRPS35,
CBP4, ATF2, TIM13, QCR9, TRX2, RSM27, MRPL9, PET54, BNS1, PHB2, NAS6, LSC2, SOL4, COQ6, TNA1, BIO2, COS6, ECM29, RIM4, AIM17, RPS20, MRP4, QCR10, TIM10, SOD2,
DIA4, ARG4, RPS27B, YHR022C, MAS2, RRF1, DOG2, COX6, FYV4, VMA22, LRP1, RTC3, PAL2, GRE3, COX23, LSM12, RPL42B, RPC10, MRPL6, SPO12, GND1, EGD2, UTP9, BAT1, CRG1,
IMD2, COA1, GUT2, TPM2, OM45, FLX1, AYR1, QDR2, COX5B, XBP1, FMC1, RSM25, SPO22, HOP1, MAM33, RNR3, FIS1, YRB2, BCY1, YKE4, TIM44, STS1, INA22, GTT1, OPT1,
NCE101, SOP4, SWE1, MNN5, ATP12, QCR8, TPK1, FMP33, FBP26, TIM17, GLG2, RPS21B, YJL132W, NCA3, MDV1, YJL107C, PAM16, MEF2, CHS6, MRPL49, RNR2, TPH3, MAD3, CYR1, MET3,
BNA1, PET191, CYC1, CDC8, YAE1, MIR1, AIM24, RPL43B, SFC1, YJR096W, RSM26, VPS25, SOD1, IBA57, BAT2, URA1, YKT6, MIA40, MST1, ACP1, MRPL38, PIR3, RPS27A, RSM22, NNR2,
MCR1, SDH1, SDH3, MRPL31, CMC1, SRP21, OAC1, SBA1, YPF1, CWP2, CWP1, MBR1, YKL091C, CYT2, MDH1, YNK1, YET1, MSN4, MDM35, SFK1, UGP1, MFI2, ATP7, ARC19, MRT4,
CAP1, MRP17, MET14, MRPL13, YPT52, MIC60, DID2, RPS21A, KTR2, PAM17, GPT2, ECM4, MRPL20, SRL3, PTR2, MHT1, MMP1, SDH2, COX17, PAM18, YLR036C, COX12, AFB1, NFG1, PET309,
FYV7, MEF1, EMP46, SUL2, SPE4, GID11, YLR152C, MAS1, UPS2, YLR177W, TFS1, SAM1, NCW2, YKE2, COQ9, MSS51, QRI5, COA4, LIP2, SSP120, SYM1, CQD2, GSY2, RPS28B, DCS1,
YLR287C, RPS30A, GUF1, COQ11, ATP14, MET17, ATG39, MRPL15, CDC3, PEX30, RPL38, TMA10, RPS25B, FKS1, RPL26A, YLR345W, DIC1, ORM2, GRX8, ARC18, REH1, RPS29A, COX8, PUN1, RPN13,
CAR2, LSM3, MRPL4, RPS1A, ECM7, FPR4, SST2, YML131W, COX14, MSC1, NAB6, COQ5, TSL1, RPM2, ATP18, NTE1, HUG1, IMD4, CYB2, RCF1, YML6, PPZ1, MRPL39, GLO1, MIX17,
PLB2, ADI1, MRPL3, ARG7, ISF1, YTA12, YMR090W, SNZ1, ATP25, PGM2, NCW1, RPS16A, IMP1, AIM36, MRPS8, ALD3, PAI3, SIP18, MRPS17, SPG5, MRPL24, YMR196W, MRPL44, RPS10B, ZRC1,
COA6, GAD1, COX7, TIF11, PPA2, SCS7, MRPL33, GLC8, YMR315W, ADH6, SNO4, ATP11, MRPS18, RIM21, MRPL10, MET2, GOR1, RTC4, MRPL17, SUI1, ZWF1, NNR1, DUG3, MRPL19, YNL184C,
MRPL22, CBK1, YGP1, CUZ1, NAM9, YNL134C, TOM22, ESBP6, MRP35, TOM70, RPC19, NOP15, MIC27, PHO23, SWS2, TPM1, MSK1, TOM7, AQR1, COX5A, YIP3, PBI2, MRP7, CIT1, NRM1,
YNR014W, ATP23, MRPL50, MPP6, ABZ1, EGO4, ARC35, MRPS12, RSM19, MRX15, HOL1, ZPS1, FRE7, GRE2, CDC33, MDH2, SMF1, SKM1, ZEO1, COQ3, MHF1, ATG34, ATP19, SDH5, DDR2,
PSK2, PRE6, IFM1, RCL1, RPB11, HSP10, SFM1, CIN5, HMS1, TOM6, TMC1, CYT1, NRT1, RAS1, RTC5, GCY1, IDH2, MDM32, MRPL23, PET123, PNS1, DCS2, GAC1, RPS30B, TUF1,
TOA1, MRM1, GEP3, PTP2, AIM41, MGE1, SRL1, RBL2, RDL1, RPS10A, FAA1, YOR342C, PUT4, MSC6, CIR2, ALD4, YOR387C, SAM3, ATP15, CLN2, RPL36B, YPL245W, USV1, CBP3, POS5,
UIP4, MRPL40, COX10, OYE3, PEP4, RPL33A, COX11, MRP51, YPL113C, CAR1, MSD1, MSY1, SEC62, YDC1, ATP4, UBP16, GRX5, KTR6, ISM1, SUV3, MRPS16, LSP1, ULA1, ATP20, YOP1,
MSF1, OPY2, MRPL51, PRE2, RPS23B, TOM5, TAZ1, YPR148C, NCE102, GPH1, RHO1, MRP2, GDB1, QCR2, NTG1, UIP3, SRO77, SFT2, BNA4, MRP21, SSA3, PRX1, CMC2, TOD6, COR1,
MRPL16, YBL036C, PET9, LSM2, ECM15, COQ1, GRX7, SCO2, SCO1, TCM62, ZTA1, YBR053C, YRO2, MRX18, BAP2, YBR085C-A, ARG2, MRPL8, UBX6, SDH9, COQ21, YER053C-A, RUF5-2, LSO2, YHR050W-A,
DPA10, GIP2, MIP6, COA2, AAP1, COX26, WIP1, MEO1, RUF5-1
